MNXR181954: aldehyde dehydrogenase [NAD(P)+]

Reaction: NADH (MNXM10) + (R)-lactate (MNXM1371362) + 2 H(+) (MNXM1) = (S)-lactaldehyde (MNXM732880) + NAD(+) (MNXM8) + H2O (WATER)
Mass and charge balanced.
Compounds:
- NADH (MNXM10; chebi:57945), C21H27N7O14P2, charge -2, SMILES NC(=O)C1=CN([C@@H]2O[C@H](COP(=O)([O-])OP(=O)([O-])OC[C@H]3O[C@@H](N4C=NC5=C4N=CN=C5N)[C@H](O)[C@@H]3O)[C@@H](O)[C@H]2O)C=CC1
- (R)-lactate (MNXM1371362; chebi:16004), C3H5O3, charge -1, SMILES C[C@@H](O)C(=O)[O-]
- H(+) (MNXM1; mnx:PROTON), H, charge 1, SMILES [H+]
- (S)-lactaldehyde (MNXM732880; chebi:18041), C3H6O2, charge 0, SMILES C[C@H](O)C=O
- NAD(+) (MNXM8; chebi:57540), C21H26N7O14P2, charge -1, SMILES NC(=O)C1=CC=C[N+]([C@@H]2O[C@H](COP(=O)([O-])OP(=O)([O-])OC[C@H]3O[C@@H](N4C=NC5=C4N=CN=C5N)[C@H](O)[C@@H]3O)[C@@H](O)[C@H]2O)=C1
- H2O (WATER; mnx:WATER), H2O, charge 0, SMILES [H]O[H]
EC numbers: 1.2.1.5 (aldehyde dehydrogenase [NAD(P)(+)])

The same reaction in each source database:
- ModelSEED rxn36645 (aldehyde dehydrogenase [NAD(P)+]; ALDEHYDE-DEHYDROGENASE-NADORNOP+-RXN.c.metaexp.D-LACTATE_LACTALD_NAD_NADH; ALDH; aldehyde:NAD(P)+ oxidoreductase): H2O + NAD + L-Lactaldehyde = NADH + 2 H+ + D-Lactate
